EC 6.1.1.15: proline-tRNA ligase (BRENDA) (part 4 of 6)
Reaction: ATP + L-proline + tRNAPro = AMP + diphosphate + L-prolyl-tRNAPro

kcat (continued):
- 35 s-1 for L-proline (recombinant enzyme, pH 7.2, 60°C); Thermus thermophilus [Ahel 2002]
- 4.4 s-1 for L-proline (mutant enzyme E218A, at pH 7.0 and 22°C); Escherichia coli [Sanford 2012]
- 4.4 s-1 for L-proline (mutant enzyme E218A, in 50 mM HEPES (pH 7.5), 20 mM KCl, 25 mM MgCl2, at 37°C); Escherichia coli [Johnson 2013]
- 4.6 s-1 for L-proline (mutant enzyme E303D, at pH 7.5 and 22°C); Escherichia coli [Bartholow 2014]
- 5.1 s-1 for L-proline (mutant enzyme E303K, at pH 7.5 and 22°C); Escherichia coli [Bartholow 2014]
- 5.1 s-1 for tRNAPro (presence of leucyl-tRNA synthetase, 50°C, pH 7.5); Methanothermobacter thermautotrophicus [Praetorius-Ibba 2005]
- 5.2 s-1 for L-proline (mutant enzyme E303A, at pH 7.5 and 22°C); Escherichia coli [Bartholow 2014]
- 5.6 s-1 for L-proline (recombinant enzyme, pH 7.2, 37°C); Saccharomyces cerevisiae [Ahel 2002]
- 5.7 s-1 for L-proline (mutant enzyme K297E, at pH 7.5 and 22°C); Escherichia coli [Bartholow 2014]
- 5.9 s-1 for L-proline (mutant enzyme K297E/E303K, at pH 7.5 and 22°C); Escherichia coli [Bartholow 2014]
- 57.5 s-1 for L-proline (isozyme ProRS-Cyt, at pH 7.2 and 30°C); Arabidopsis thaliana [Lee 2016b]
- 6.7 s-1 for L-proline (mutant enzyme E234A, in 50 mM HEPES (pH 7.5), 20 mM KCl, 25 mM MgCl2, at 37°C); Escherichia coli [Johnson 2013]
- 6.9 s-1 for tRNAPro (presence of bovine serum albumine and leucyl-tRNA synthetase, 50°C, pH 7.5); Methanothermobacter thermautotrophicus [Praetorius-Ibba 2005]
- 6.98 s-1 for L-proline (mutant enzyme D198A, in 50 mM HEPES (pH 7.5), 20 mM KCl, 25 mM MgCl2, at 37°C); Escherichia coli [Johnson 2013]
- 60 s-1 for L-proline (recombinant enzyme, pH 7.2, 37°C); Acetoanaerobium sticklandii [Ahel 2002]
- 63 s-1 for L-proline (recombinant enzyme, pH 7.2, 60°C); Methanocaldococcus jannaschii [Ahel 2002]
- 7.3 s-1 for L-proline (mutant enzyme H302A, in 50 mM HEPES (pH 7.5), 20 mM KCl, 25 mM MgCl2, at 37°C); Escherichia coli [Johnson 2013]
- 70 s-1 for L-proline (37°C); Escherichia coli [Beuning 2001]
- 70 s-1 for L-proline (pH 7.0, 37°C, recombinant wild-type enzyme, amino acid activation); Escherichia coli [Hati 2006]
- 80 s-1 for L-proline (37°C); Homo sapiens [Beuning 2001]
- 81 s-1 for ATP (wild-type enzyme, ATP-diphosphate exchange); Escherichia coli [Stehlin 1997]
- 9.8 s-1 for tRNAPro (single turnover overall aminoacylation); Deinococcus radiodurans [Zhang 2006]

kcat/KM:
- 0.0024 mM-1 s-1 for L-alanine (mutant enzyme E218A, at pH 7.0 and 22°C); Escherichia coli [Sanford 2012]
- 0.0048 mM-1 s-1 for L-alanine (mutant enzyme G217A, at pH 7.0 and 22°C); Escherichia coli [Sanford 2012]
- 0.00513 mM-1 s-1 for L-alanine (wild type enzyme, at pH 7.0 and 22°C); Escherichia coli [Sanford 2012]
- 0.17 mM-1 s-1 for L-proline (mutant enzyme F415A, in 50 mM HEPES (pH 7.5), 20 mM KCl, 25 mM MgCl2, at 37°C); Escherichia coli [Johnson 2013]
- 1.29 mM-1 s-1 for L-proline (mutant enzyme E218A, at pH 7.0 and 22°C); Escherichia coli [Sanford 2012]
- 1.3 mM-1 s-1 for L-proline (mutant enzyme E218A, in 50 mM HEPES (pH 7.5), 20 mM KCl, 25 mM MgCl2, at 37°C); Escherichia coli [Johnson 2013]
- 1.4 mM-1 s-1 for L-proline (mutant enzyme N305A, in 50 mM HEPES (pH 7.5), 20 mM KCl, 25 mM MgCl2, at 37°C); Escherichia coli [Johnson 2013]
- 10.7 mM-1 s-1 for L-cysteine (pH 7.0, 37°C); Methanococcus maripaludis [Stathopoulos 2001b]
- 12000 mM-1 s-1 for L-proline (60°C, pH not specified in the publication, ATP-diphosphate exchange assay); Methanocaldococcus jannaschii [Beuning 2001]
- 132 mM-1 s-1 for L-proline (isozyme ProRS-Org, at pH 7.2 and 30°C); Arabidopsis thaliana [Lee 2016b]
- 17 mM-1 s-1 for L-proline (mutant enzyme E303K, at pH 7.5 and 22°C); Escherichia coli [Bartholow 2014]
- 17 mM-1 s-1 for L-proline (mutant enzyme H302A/G412A, in 50 mM HEPES (pH 7.5), 20 mM KCl, 25 mM MgCl2, at 37°C); Escherichia coli [Johnson 2013]
- 19330 mM-1 s-1 for tRNAPro (pH 7.0, 37°C); Methanocaldococcus jannaschii [Lipman 2002a]
- 196 mM-1 s-1 for L-proline (pH 7.0, 37°C); Methanococcus maripaludis [Stathopoulos 2001b]
- 21 mM-1 s-1 for L-proline (mutant enzyme D198A, in 50 mM HEPES (pH 7.5), 20 mM KCl, 25 mM MgCl2, at 37°C); Escherichia coli [Johnson 2013]
- 23 mM-1 s-1 for L-proline (mutant enzyme E303D, at pH 7.5 and 22°C); Escherichia coli [Bartholow 2014]
- 24 mM-1 s-1 for L-proline (mutant enzyme E303A, at pH 7.5 and 22°C); Escherichia coli [Bartholow 2014]
- 26 mM-1 s-1 for L-proline (mutant enzyme K297E, at pH 7.5 and 22°C); Escherichia coli [Bartholow 2014]
- 31 mM-1 s-1 for L-proline (mutant enzyme K297E/E303K, at pH 7.5 and 22°C); Escherichia coli [Bartholow 2014]
- 33 mM-1 s-1 for L-proline (mutant enzyme H302A, in 50 mM HEPES (pH 7.5), 20 mM KCl, 25 mM MgCl2, at 37°C); Escherichia coli [Johnson 2013]
- 43 mM-1 s-1 for L-proline (mutant enzyme G412A, in 50 mM HEPES (pH 7.5), 20 mM KCl, 25 mM MgCl2, at 37°C); Escherichia coli [Johnson 2013]
- 55.7 mM-1 s-1 for L-proline (wild type enzyme, at pH 7.0 and 22°C); Escherichia coli [Sanford 2012]
- 6.5 mM-1 s-1 for L-proline (mutant enzyme E234A, in 50 mM HEPES (pH 7.5), 20 mM KCl, 25 mM MgCl2, at 37°C); Escherichia coli [Johnson 2013]
- 7.89 mM-1 s-1 for L-proline (mutant enzyme G217A, at pH 7.0 and 22°C); Escherichia coli [Sanford 2012]
- 71 mM-1 s-1 for L-proline (wild type enzyme, at pH 7.5 and 22°C); Escherichia coli [Bartholow 2014]
- 71 mM-1 s-1 for L-proline (wild type enzyme, in 50 mM HEPES (pH 7.5), 20 mM KCl, 25 mM MgCl2, at 37°C); Escherichia coli [Johnson 2013]
- 958 mM-1 s-1 for L-proline (isozyme ProRS-Cyt, at pH 7.2 and 30°C); Arabidopsis thaliana [Lee 2016b]

Specific activity:
- activities of wild-type and mutant enzymes, pre-transfer editing activity, overview; Escherichia coli [Hati 2006]
- 0.101 µmol/min/mg; Delonix regia [Norris 1972]
- 0.11 µmol/min/mg; Rattus norvegicus [Ogata 1991]
- 0.615 µmol/min/mg (enzyme form associated with glutamyl-tRNA synthetase); Rattus norvegicus [Ting 1992]
- 1.26 µmol/min/mg (free enzyme form); Rattus norvegicus [Ting 1992]
- 1.655 µmol/min/mg; Delonix regia [Norris 1972]
- 2.45 µmol/min/mg; Rattus norvegicus [Bianchi 1992]

Function:
- sequence and structural analysis of prolyl-tRNA synthetase, overview; Mycolicibacterium smegmatis [Ravishankar 2016]
- the enzyme is part of a multi-tRNA synthetase complex (MSC); Homo sapiens, Mus musculus [Lee 2016a]
- evolution (multiple genes encode for aminoacyl-tRNA synthetases from Mycobacterium smegmatis, e.g. glutamyl (GluRS), cysteinyl (CysRS), prolyl (ProRS) and lysyl (LysRS) tRNA synthetases. The enzyme possess motifs for a catalytic, an anti-codon binding and a tRNA editing activity, similar to the ones found in the canonical prolyl-tRNA synthetase of Escherichia coli and Mycobacterium tuberculosis); Mycolicibacterium smegmatis [Ravishankar 2016]
- malfunction (EPRS-haploid (Eprs+/-) mice show enhanced viremia and inflammation and delayed viral clearance); Mus musculus [Lee 2016a]
- malfunction (glutamyl-prolyl-tRNA synthetase-haploid (Eprs+/-) mice show enhanced viremia and inflammation and delayed viral clearance); Mus musculus [Lee 2016a]
- metabolism (under conditions of stress, several MSC components, including EPRS, methionyl-tRNA synthetase (MRS), lysyl-tRNA synthetase (KRS), AIMP1 and AIMP2, are released from the complex through post-translational modifications to exert activities during non-translational events such as inflammation, cell metabolism, angiogenesis, and tumorigenesis. Phosphorylation is the critical regulatory mechanism that determines the non-translational function of ARSs in cells, overview); Homo sapiens, Mus musculus [Lee 2016a]
- physiological function (mechanism of translation control of enzyme EPRS involving increased translation initiation stringency during stress-induced eIF2alpha-P, facilitated ribosome bypass of upstream ORFs, allowing for increased translation of the EPRS coding region. The 5'-leader of the EPRS mRNA directs preferential translation. Although a portion of the ribosomes that translate uORF2 can reinitiate downstream, scanning ribosomes also bypass uORF2 because of its noncanonical UUG1 initiation codon and initiate translation at the downstream coding sequence. UUG1 and CUG2 are overall repressing elements in EPRS translation control. Model for EPRS translation control, overview); Mus musculus [Young 2016]
- physiological function (the enzyme regulates immune responses to viral infection and is critical for antiviral immunity in vivo); Mus musculus [Lee 2016a]
- physiological function (the multi-tRNA synthetase complex (MSC) component glutamyl-prolyl-tRNA synthetase (EPRS) switched its function following viral infection and exhibited potent antiviral activity. Infection-specific phosphorylation of EPRS at Ser990 induces its dissociation from the MSC, after which it is guided to the antiviral signaling pathway, where it interacts with PCBP2, a negative regulator of mitochondrial antiviral signaling protein (MAVS) that is critical for antiviral immunity. EPRS protects MAVS from PCBP2-mediated ubiquitination. The stimulus-inducible activation of MAVS by enzyme EPRS suggests an unexpected role for the MSC as a regulator of immune responses to viral infection. Phosphorylation of EPRS at Ser990 is the driving force that leads to the antiviral roles of EPRS in regulating MAVS); Mus musculus [Lee 2016a]
- physiological function (the multi-tRNA synthetase complex (MSC) component glutamyl-prolyl-tRNA synthetase (EPRS) switched its function following viral infection and exhibited potent antiviral activity. Infection-specific phosphorylation of EPRS at a Ser induces its dissociation from the MSC, after which it is guided to the antiviral signaling pathway, where it interacts with PCBP2, a negative regulator of mitochondrial antiviral signaling protein (MAVS) that is critical for antiviral immunity. EPRS protects MAVS from PCBP2-mediated ubiquitination. The stimulus-inducible activation of MAVS by enzyme EPRS suggests an unexpected role for the MSC as a regulator of immune responses to viral infection. Phosphorylation of EPRS at a Ser is the driving force that leads to the antiviral roles of EPRS in regulating MAVS); Homo sapiens [Lee 2016a]

Expression:
- down-regulated (UUG1 and CUG2 are overall repressing elements in EPRS translation control); Mus musculus [Young 2016]
- up-regulated (both enzyme mRNA and protein are slightly upregulated following viral infection); Mus musculus [Lee 2016a]
- up-regulated (requirement for sensing by the immune system in the induction of EPRS expression during infection with an RNA virus); Homo sapiens [Lee 2016a]
- up-regulated (requirement for sensing by the immune system in the induction of EPRS expression during infection with an RNA virus, VSV Indiana strain); Mus musculus [Lee 2016a]
- up-regulated (the translation of the glutamyl-prolyl-tRNA synthetase gene EPRS is enhanced in response to phosphorylated eukaryotic initiation factor 2, eIF2alpha-P, mechanism of translation control involving increased translation initiation stringency during stress-induced eIF2alpha-P, facilitated ribosome bypass of upstream ORFs, allowing for increased translation of the EPRS coding region, overview. Both halofuginone and thapsigargin treatment result in a 2.5fold induction of EPRS expression); Mus musculus [Young 2016]

Localisation:
- the particulate form of the synthetases reflect true association of the enzymes with a high molecular weight cellular component common to both tissues; Rattus norvegicus [Arbeeny 1979]
- chloroplast; Phaseolus vulgaris [Jeannin 1976]
- chloroplast (isozyme ProRS-Org); Arabidopsis thaliana [Lee 2016b]
- cytoplasm; Bos taurus, Phaseolus vulgaris, Plasmodium falciparum, Homo sapiens, Mus musculus [Walker 1983, Jeannin 1976, Jain 2014, Lee 2016a]
- cytoplasm (major part, enzyme participates in a multienzyme complex, not as large and stable as the one from nucleus); Cricetulus griseus [Nathanson 2000]
- cytosol (isozyme ProRS-Cyt); Arabidopsis thaliana [Lee 2016b]
- membrane (transmembrane segment analysis of lysyl-tRNA synthetase); Mycolicibacterium smegmatis [Ravishankar 2016]
- mitochondrion; Bos taurus, Phaseolus vulgaris [Walker 1983, Jeannin 1976]
- mitochondrion (isozyme ProRS-Org); Arabidopsis thaliana [Lee 2016b]
- nucleus (2.9% of total activity in the cell, enzyme participates in a large and stable multienzyme complex); Cricetulus griseus [Nathanson 2000]

Source tissue:
- callus; Arabidopsis thaliana [Lee 2016b]
- cotyledon; Arabidopsis thaliana [Lee 2016b]
- erythroleukemia cell; Mus musculus [Norcum 1989]
- fibroblast; Mus musculus [Young 2016]
- HEK-293T cell; Homo sapiens [Lee 2016a]
- liver; Rattus norvegicus, Ovis aries [Ogata 1991, Kerjan 1992, Ting 1992, Bianchi 1992, Busiello 1980, Arbeeny 1979]
- macrophage; Homo sapiens, Mus musculus [Lee 2016a]
- MEF cell; Mus musculus [Young 2016]
- ovary (cell line CRL-1781); Cricetulus griseus [Nathanson 2000]
- RAW-264.7 cell; Mus musculus [Lee 2016a]
- RAW264.7 cell; Mus musculus [Lee 2016a]
- rhizome (apices); Convallaria majalis, Polygonatum multiflorum [Peterson 1965]
- root; Arabidopsis thaliana [Lee 2016b]
- seed; Phaseolus vulgaris, Convallaria majalis, Pisum sativum [Peterson 1965]
- seedling; Arabidopsis thaliana [Lee 2016b]
- skeletal muscle; Rattus norvegicus [Arbeeny 1979]
- U-937 cell; Homo sapiens [Lee 2016a]
- U-937 cell (monocytic cell culture); Homo sapiens [Sampath 2004]

Post-translational modification:
- phosphoprotein; Mus musculus [Lee 2016a]
- phosphoprotein (glutamyl-prolyl-tRNA synthetase is phosphorylated in response to interferon-gamma); Homo sapiens [Sampath 2004]
- phosphoprotein (infection-specific phosphorylation of EPRS at Ser990 induces its dissociation from the MSC, after which it is guided to the antiviral signaling pathway, where it interacts with PCBP2, a negative regulator of mitochondrial antiviral signaling protein (MAVS) that is critical for antiviral immunity); Mus musculus [Lee 2016a]
- phosphoprotein (infection-specific phosphorylation of EPRS at a Ser induces its dissociation from the MSC, after which it is guided to the antiviral signaling pathway, where it interacts with PCBP2, a negative regulator of mitochondrial antiviral signaling protein (MAVS) that is critical for antiviral immunity); Homo sapiens [Lee 2016a]

Variants:
- C-terminal deletion mutant lacking last 50 amino acids, little effect on kinetic parameters; Methanocaldococcus jannaschii [Ambrogelly 2005]
- construction of a truncated Sc ProRS mutant lacking the N-terminal 183 residues, ScDELTA183, which shows reduced enzyme activity compared to the wild-type enzyme, overview; Saccharomyces cerevisiae [Hati 2006]
- development of a heterologous archaeal prolyl-tRNA/prolyl-tRNA synthase pair, Archaeoglobus fulgidus tRNAPro (AftRNAPro)/Pyrococcus horikoshii ProRS (PhProRS), for UAA mutagenesis in Escherichia coli. Modification of the anticodon-binding pocket of Pyrococcus horikoshii prolyl-tRNA synthase reestablishes its functional binding interaction with multiple anticodon-variants of tRNAPro; Pyrococcus horikoshii [Chatterjee 2012]
- generation of conditional expression strains, conditional expression plasmids are electroporated into Mycobacterium smegmatis strain mc2155, analysis of inducer dependency of conditional expression strains, overview; Mycolicibacterium smegmatis [Ravishankar 2016]
- replacement of 163 residues of the INS domain, amino acids 232-394, with either an 8-residue Gly6Ser2 linker or a 16-residue Gly12Ser4 linker by PCR amplification of the full-length plasmid pCS-M1S; Escherichia coli [Hati 2006]
- siRNA-mediated enzyme knockout in HEK-293T cells. Cells in which EPRS is knocked down show considerable attenuation of the production of antiviral cytokines (IFN-beta and interleukin-6) following viral infection or treatment with the synthetic double-stranded RNA poly(I:C). Activation of the interferon-related signaling molecules IRF3 and STAT1 is significantly lower in cells in which EPRS is knocked down than in their EPRS-sufficient counterparts; Homo sapiens [Lee 2016a]
- siRNA-mediated enzyme knockout in RAW-264.7 cells. Activation of the interferon-related signaling molecules IRF3 and STAT1 is significantly lower in cells in which EPRS is knocked down than in their EPRS-sufficient counterparts . RAW-264.7 cells stably overexpressing EPRS show significantly less viral replication and more production of IFN-beta and interleukin-6 following infection with PR8 or VSV than those of their counterparts with basal expression of EPRS; Mus musculus [Lee 2016a]
- the C-terminally truncated enzyme is 3fold less active with L-cysteine and 10fold less active with L-alanine compared too the wild-type enzyme; Methanocaldococcus jannaschii [Ambrogelly 2002]
- the dual-specific enzyme is sufficient for Cys-tRNACys production in a mutant disrupted in the gene encoing the canonical CysRS; Methanococcus maripaludis [Jacquin-Becker 2002]
- transfection of MEF cells with the PTK-EPRS-Luc reporter followed by either halofuginone treatment or no treatment; Mus musculus [Young 2016]
- A57G (site-directed mutagenesis, the A57G mutation introduces a BstBI restriction site within the gene, but has no effect on catalytic activity); Homo sapiens [An 2008]
- C443A (mutagenesis of C443 to amino acids Ala, Gly and Ser results in significant decreases, 16fold to 225fold in kcat/KmPro, as measured by the ATP-diphosphate exchange assay. The Ala and Gly mutations have relatively small effect, 4fold to 7fold, on the overall aminoacylation reaction, while the activity of the C443 mutant in this same assay is substantially reduced, 80fold); Escherichia coli [Stehlin 1997]
- C443G (mutagenesis of C443 to amino acids Ala, Gly and Ser results in significant decreases, 16fold to 225fold in kcat/KmPro, as measured by the ATP-diphosphate exchange assay. The Ala and Gly mutations have relatively small effect, 4fold to 7fold, on the overall aminoacylation reaction, while the activity of the C443 mutant in this same assay is substantially reduced, 80fold); Escherichia coli [Stehlin 1997]
- C443S (mutagenesis of C443 to amino acids Ala, Gly and Ser results in significant decreases, 16fold to 225fold in kcat/KmPro, as measured by the ATP-diphosphate exchange assay. The Ala and Gly mutations have relatively small effect, 4fold to 7fold, on the overall aminoacylation reaction, while the activity of the C443 mutant in this same assay is substantially reduced, 80fold); Escherichia coli [Stehlin 1997]
- D198A (the overall aminoacylation activity of the mutant is reduced 5.5fold); Escherichia coli [Johnson 2013]
- D350A (site-directed mutagenesis, subdomain III mutant, residual remaining aminoaclyation activity, no pre-transfer editing activity); Escherichia coli [Wong 2002]
- D378A (site-directed mutagenesis, subdomain III mutant, reduced aminoaclyation and pre-transfer editing activity); Escherichia coli [Wong 2002]
- D386A (site-directed mutagenesis, subdomain III mutant, reduced aminoaclyation and pre-transfer editing activity); Escherichia coli [Wong 2002]
- D394A (site-directed mutagenesis, subdomain III mutant, reduced aminoaclyation and pre-transfer editing activity); Escherichia coli [Wong 2002]
- E103A (abolished activity with L-proline); Methanocaldococcus jannaschii [Jacquin-Becker 2002]
- E103A (unaltered thermostability, no remaining prolylation activity, 5% remaining cysteinylation activity compared to the wild-type enzyme); Methanocaldococcus jannaschii [Stathopoulos 2001a]
- E218A (the mutant activates proline but with a decreased kcat (3fold) and elevated KM value (15fold). Overall proline activation efficiency of this mutant is decreased 45fold compared to the wild type enzyme. The mutant also can charge L-proline onto tRNAPro, albeit with 3fold reduced efficiency); Escherichia coli [Sanford 2012]
- E218A/N305A (inactive); Escherichia coli [Johnson 2013]
- E234A (the overall aminoacylation activity of the mutant is reduced 2fold); Escherichia coli [Johnson 2013]
- E303A (the mutation results in 3fold decrease in L-proline activation. The mutant exhibits a small decrease in the aminoacylation efficiency); Escherichia coli [Bartholow 2014]
- E303D (the mutation results in 3.1fold decrease in L-proline activation. The mutant exhibits a small decrease in the aminoacylation efficiency); Escherichia coli [Bartholow 2014]
- E303K (the mutation results in 4.2fold decrease in L-proline activation. The mutant exhibits a small decrease in the aminoacylation efficiency); Escherichia coli [Bartholow 2014]
- F1097A (the mutant shows strongly decreased aminoacylation activity compared to the wild type enzyme); Homo sapiens [Son 2013]
- F1097W (the mutant shows increased aminoacylation activity compared to the wild type enzyme); Homo sapiens [Son 2013]
- F415A (the aminoacylation activity of the mutant is nearly abolished with rates 70fold slower than the wild type); Escherichia coli [Johnson 2013]
- G217A (the kcat/KM of the mutant is reduced 7fold relative to the wild type enzyme. In contrast, alanine activation by the G217A mutant is not affected compared to the wild type enzyme. A 2fold decrease in alanine activation s observed for the mutant compared to the wild type enzyme. The mutant also can charge L-proline onto tRNAPro, albeit with 3fold reduced efficiency); Escherichia coli [Sanford 2012]
- G331A (the mutant shows 6.7fold increased activity compared to the wild type enzyme); Enterococcus faecalis [Boyarshin 2017]
- G334A (the mutant shows 2.2fold increased activity compared to the wild type enzyme); Enterococcus faecalis [Boyarshin 2017]
- G412A (the overall aminoacylation activity of the mutant is reduced 7fold); Escherichia coli [Johnson 2013]
- H302A (the overall aminoacylation activity of the mutant is reduced 2fold); Escherichia coli [Johnson 2013]
- H302A/G412A (the overall aminoacylation activity of the mutant is reduced 5.5fold); Escherichia coli [Johnson 2013]
- H366A (the mutant shows 4.4fold increased activity compared to the wild type enzyme); Enterococcus faecalis [Boyarshin 2017]
- H366A (the mutant shows loss in L-alanine deacylation activity); Escherichia coli [Kumar 2012]
- H369A (site-directed mutagenesis, subdomain III mutant, highly reduced reduced aminoaclyation and pre-transfer editing activity, deacetylates Pro-tRNAPro); Escherichia coli [Wong 2002]
- H369C (site-directed mutagenesis, subdomain III mutant, highly reduced reduced aminoaclyation and pre-transfer editing activity, deacetylates Pro-tRNAPro); Escherichia coli [Wong 2002]
- I263A (the mutant shows 2.4fold increased activity compared to the wild type enzyme); Enterococcus faecalis [Boyarshin 2017]
- I278A (the mutant shows 12.8fold increased activity compared to the wild type enzyme); Enterococcus faecalis [Boyarshin 2017]
- I333A (the mutant shows 54.7fold increased activity compared to the wild type enzyme); Enterococcus faecalis [Boyarshin 2017]
- K279A (site-directed mutagenesis); Escherichia coli [Splan 2008]
- K279A (site-directed mutagenesis, subdomain II mutant, reduced aminoaclyation and pre-transfer editing activity); Escherichia coli [Wong 2002]
- K279A (the mutant shows 2006.3fold increased activity compared to the wild type enzyme); Enterococcus faecalis [Boyarshin 2017]
- K279E (the mutation results in 2.7fold reduced L-proline activation. The mutant exhibits wild type aminoacylation efficiency); Escherichia coli [Bartholow 2014]
- K279E/E303K (the mutant shows 2.3fold reduced L-proline activation. The mutant exhibits wild type aminoacylation efficiency); Escherichia coli [Bartholow 2014]
- L266A (the mutant shows negligible in L-alanine deacylation at room temperature); Escherichia coli [Kumar 2012]
- N305A (the aminoacylation activity of the mutant is nearly abolished with rates 70fold slower than the wild type); Escherichia coli [Johnson 2013]
- N305A/G412A (inactive); Escherichia coli [Johnson 2013]
- P100A (highly reduced activity with L-cysteine); Methanocaldococcus jannaschii [Jacquin-Becker 2002]
- P100A (unaltered thermostability, loss of 90% cysteinylation activity, unaltered prolylation activity compared to the wild-type enzyme); Methanocaldococcus jannaschii [Stathopoulos 2001a]
- R1152K (the mutant shows increased aminoacylation activity compared to the wild type enzyme); Homo sapiens [Son 2013]
- R1152L (catalytically inactive); Mus musculus [Lee 2016a]
- R1152L (the mutant shows strongly decreased aminoacylation activity compared to the wild type enzyme); Homo sapiens [Son 2013]
- R144K (site-directed mutagenesis, the mutant shows 480fold reduced activity compared to the wild-type enzyme); Escherichia coli [Burke 2008]
- R144L (site-directed mutagenesis, the mutant shows 870fold reduced activity compared to the wild-type enzyme); Escherichia coli [Burke 2008]
- R146C (site-directed mutagenesis, the mutant shows 79fold reduced activity compared to the wild-type enzyme); Escherichia coli [Burke 2008]
- R201L/R395L/S434A/K435L (catalytic mutant); Mus musculus [Lee 2016a]
- S280A (the mutant shows 2fold increased activity compared to the wild type enzyme); Enterococcus faecalis [Boyarshin 2017]
- S332A (the mutant shows 1.1fold increased activity compared to the wild type enzyme); Enterococcus faecalis [Boyarshin 2017]
- S886D (phosphomimetic mutant); Mus musculus [Lee 2016a]
- S886D/S990D (phosphomimetic mutant); Mus musculus [Lee 2016a]
- S886D/S999D (phosphomimetic mutant); Mus musculus [Lee 2016a]
- S990A (phosphorylation-resistant mutant); Mus musculus [Lee 2016a]
- S990A (site-directed mutagenesis, the mutant is unable to rescue virus-infected cells); Homo sapiens, Mus musculus [Lee 2016a]
- S990D (phosphomimetic mutant); Mus musculus [Lee 2016a]
- S990D (site-directed mutagenesis, the mutation markedly inhibits viral replication in cells); Homo sapiens, Mus musculus [Lee 2016a]
- S999D (phosphomimetic mutant); Mus musculus [Lee 2016a]
- T257A (site-directed mutagenesis, subdomain I mutant, reduced aminoaclyation and pre-transfer editing activity); Escherichia coli [Wong 2002]
- T257A (the mutant shows 1.1fold increased activity compared to the wild type enzyme); Enterococcus faecalis [Boyarshin 2017]
- V143C (site-directed mutagenesis, the mutant shows 3fold reduced activity compared to the wild-type enzyme); Escherichia coli [Burke 2008]

References:
[Ogata 1991] Ogata, K.; Kurahashi, A.; Tanaka, S.; Ohsue, H.; Terao, K. Occurence of 5SrRNA in high molecular weight complexes of aminoacyl-tRNA synthetases in a rat liver supernatant (1991), J. Biochem., 110, 1030-1036.
[Walker 1983] Walker, E.J.; Treacy, G.B.; Jeffrey, P.D. Molecular weights of mitochondrial and cytoplasmic aminoacyl-tRNA synthetases of beef liver and their complexes (1983), Biochemistry, 22, 1934-1941.
[Norcum 1989] Norcum, M.T. Isolation and electron microscopic characterization of the high molecular mass aminoacyl-tRNA synthetase complex from murine erythroleukemia cells (1989), J. Biol. Chem., 264, 15043-15051.
[Kerjan 1992] Kerjan, P.; Triconnet, M.; Waller, J.P. Mammalian prolyl-tRNA synthetase corresponds to the approximately 150 kDa subunit of the high-Mr aminoacyl-tRNA synthetase complex (1992), Biochimie, 74, 195-205.
[Ting 1992] Ting, S.M.; Bogner, P.; Dignam, J.D. Isolation of prolyl-tRNA synthetase as a free form and as a form associated with glutamyl-tRNA synthetase (1992), J. Biol. Chem., 267, 17701-17709.
[Stehlin 1997] Stehlin, C.; Heacock, D.H.; Liu, H.; Musier-Forsyth, K. Chemical modification and site-directed mutagenesis of the single cysteine in motif 3 of class II Escherichia coli prolyl-tRNA synthetase (1997), Biochemistry, 36, 2932-2938.
[Bianchi 1992] Bianchi, C.; Perego R.; Del Monte, U. Polypeptide composition of the 8S form of prolyl-tRNA synthetase from rat liver (1992), Biochem. Biophys. Res. Commun., 187, 1071-1076.
[Busiello 1980] Busiello, V.; Di Girolamo, M.; Cini, C.; De Marco, C. beta-Selenaproline as competitive inhibitor of proline activation (1980), Biochim. Biophys. Acta, 606, 347-352.
[Arbeeny 1979] Arbeeny, C.M.; Briden, K.L.; Stirewalt, W.S. The activity and sedimentation properties of the aminoacyl-tRNA synthetases of rat skeletal muscle (1979), Biochim. Biophys. Acta, 564, 191-201.
[Jeannin 1976] Jeannin, G.; Burkard, G.; Weil, J.H. Aminoacylation of Phaseolus vulgaris cytoplasmic, chloroplastic and mitochondrial tRNAsPro and tRNAsLys by homologous and heterologous enzymes (1976), Biochim. Biophys. Acta, 442, 24-31.
[Norris 1972] Norris, R.D.; Fowden, L. Substrate discrimination by prolyl-tRNA synthetase from various higher plants (1972), Phytochemistry, 11, 2921-2935.
[Peterson 1965] Peterson, P.J.; Fowden, L. Purification, properties and comparative specificities of the enzyme prolyl-transfer ribonucleic acid synthetase from Phaseolus aureus and Polygonatum multiflorum (1965), Biochem. J., 97, 112-124.
[Stathopoulos 2001a] Stathopoulos, C.; Jacquin-Becker, C.; Becker, H.D.; Li, T.; Ambrogelly, A.; Longman, R.; Soll, D. Methanococcus jannaschii prolyl-cysteinyl-tRNA synthetase possesses overlapping amino acid binding sites (2001), Biochemistry, 40, 46-52.
[Wong 2002] Wong, F.C.; Beuning, P.J.; Nagan, M.; Shiba, K.; Musier-Forsyth, K. Functional role of the prokaryotic proline-tRNA synthetase insertion domain in amino acid editing (2002), Biochemistry, 41, 7108-7115.
[Jacquin-Becker 2002] Jacquin-Becker, C.; Ahel, I.; Ambrogelly, A.; Ruan, B.; Soll, D.; Stathopoulos, C. Cysteinyl-tRNA formation and prolyl-tRNA synthetase (2002), FEBS Lett., 514, 34-36.
[Nathanson 2000] Nathanson, L.; Deutscher, M.P. Active aminoacyl-tRNA synthetases are present in nuclei as a high molecular weight multienzyme complex (2000), J. Biol. Chem., 275, 31559-31562.
[Beuning 2001] Beuning, P.J.; Musier-Forsyth, K. Species-specific differences in amino acid editing by class II prolyl-tRNA synthetase (2001), J. Biol. Chem., 276, 30779-30785.
[Ahel 2002] Ahel, I.; Stathopoulos, C.; Ambrogelly, A.; Sauerwald, A.; Toogood, H.; Hartsch, T.; Soll, D. Cysteine activation is an inherent in vitro property of prolyl-tRNA synthetases (2002), J. Biol. Chem., 277, 34743-34748.
[Ambrogelly 2002] Ambrogelly, A.; Ahel, I.; Polycarpo, C.; Bunjun-Srihari, S.; Krett, B.; Jacquin-Becker, C.; Ruan, B.; Kohrer, C.; Stathopoulos, C.; RajBhandary, U.L.; Soll, D. Methanocaldococcus jannaschii prolyl-tRNA synthetase charges tRNA(Pro) with cysteine (2002), J. Biol. Chem., 277, 34749-34754.
[Stathopoulos 2001b] Stathopoulos, C.; Kim, W.; Li, T.; Anderson, I.; Deutsch, B.; Palioura, S.; Whitman, W.; Soll, D. Cysteinyl-tRNA synthetase is not essential for viability of the archaeon Methanococcus maripaludis (2001), Proc. Natl. Acad. Sci. USA, 98, 14292-14297.
[Sampath 2004] Sampath, P.; Mazumder, B.; Seshadri, V.; Gerber, C.A.; Chavatte, L.; Kinter, M.; Ting, S.M.; Dignam, J.D.; Kim, S.; Driscoll, D.M.; Fox, P.L. Noncanonical function of glutamyl-prolyl-tRNA synthetase: Gene-specific silencing of translation (2004), Cell, 119, 195-208.
[Ambrogelly 2005] Ambrogelly, A.; Kamtekar, S.; Stathopoulos, C.; Kennedy, D.; Soll, D. Asymmetric behavior of archaeal prolyl-tRNA synthetase (2005), FEBS Lett., 579, 6017-6022.
[Praetorius-Ibba 2005] Praetorius-Ibba, M.; Rogers, T.E.; Samson, R.; Kelman, Z.; Ibba, M. Association between Archaeal prolyl- and leucyl-tRNA synthetases enhances tRNA(Pro) aminoacylation (2005), J. Biol. Chem., 280, 26099-26104.
[Hati 2006] Hati, S.; Ziervogel, B.; Sternjohn, J.; Wong, F.C.; Nagan, M.C.; Rosen, A.E.; Siliciano, P.G.; Chihade, J.W.; Musier-Forsyth, K. Pre-transfer editing by class II prolyl-tRNA synthetase: role of aminoacylation active site in 'selective release' of noncognate amino acids (2006), J. Biol. Chem., 281, 27862-27872.
[Zhang 2006] Zhang, C.M.; Perona, J.J.; Ryu, K.; Francklyn, C.; Hou, Y.M. Distinct kinetic mechanisms of the two classes of aminoacyl-tRNA synthetases (2006), J. Mol. Biol., 361, 300-311.
[Burke 2008] Burke, B.; An, S.; Musier-Forsyth, K. Functional guanine-arginine interaction between tRNAPro and prolyl-tRNA synthetase that couples binding and catalysis (2008), Biochim. Biophys. Acta, 1784, 1222-1225.
[Splan 2008] Splan, K.E.; Ignatov, M.E.; Musier-Forsyth, K. Transfer RNA modulates the editing mechanism used by class II prolyl-tRNA synthetase (2008), J. Biol. Chem., 283, 7128-7134.
[An 2008] An, S.; Barany, G.; Musier-Forsyth, K. Evolution of acceptor stem tRNA recognition by class II prolyl-tRNA synthetase (2008), Nucleic Acids Res., 36, 2514-2521.
[Chatterjee 2012] Chatterjee, A.; Xiao, H.; Schultz, P.G. Evolution of multiple, mutually orthogonal prolyl-tRNA synthetase/tRNA pairs for unnatural amino acid mutagenesis in Escherichia coli (2012), Proc. Natl. Acad. Sci. USA, 109, 14841-14846.
[Son 2013] Son, J.; Lee, E.H.; Park, M.; Kim, J.H.; Kim, J.; Kim, S.; Jeon, Y.H.; Hwang, K.Y. Conformational changes in human prolyl-tRNA synthetase upon binding of the substrates proline and ATP and the inhibitor halofuginone (2013), Acta Crystallogr. Sect. D, 69, 2136-2145.
[Sanford 2012] Sanford, B.; Cao, B.; Johnson, J.M.; Zimmerman, K.; Strom, A.M.; Mueller, R.M.; Bhattacharyya, S.; Musier-Forsyth, K.; Hati, S. Role of coupled dynamics in the catalytic activity of prokaryotic-like prolyl-tRNA synthetases (2012), Biochemistry, 51, 2146-2156.
[Johnson 2013] Johnson, J.M.; Sanford, B.L.; Strom, A.M.; Tadayon, S.N.; Lehman, B.P.; Zirbes, A.M.; Bhattacharyya, S.; Musier-Forsyth, K.; Hati, S. Multiple pathways promote dynamical coupling between catalytic domains in Escherichia coli prolyl-tRNA synthetase (2013), Biochemistry, 52, 4399-4412.
[Bartholow 2014] Bartholow, T.G.; Sanford, B.L.; Cao, B.; Schmit, H.L.; Johnson, J.M.; Meitzner, J.; Bhattacharyya, S.; Musier-Forsyth, K.; Hati, S. Strictly conserved lysine of prolyl-tRNA synthetase editing domain facilitates binding and positioning of misacylated tRNAPro (2014), Biochemistry, 53, 1059-1068.
[Kumar 2012] Kumar, S.; Das, M.; Hadad, C.M.; Musier-Forsyth, K. Substrate specificity of bacterial prolyl-tRNA synthetase editing domain is controlled by a tunable hydrophobic pocket (2012), J. Biol. Chem., 287, 3175-3184.
[Lipman 2002a] Lipman, R.S.; Wang, J.; Sowers, K.R.; Hou, Y.M. Prevention of mis-aminoacylation of a dual-specificity aminoacyl-tRNA synthetase (2002), J. Mol. Biol., 315, 943-999.
[Young 2016] Young, S.K.; Baird, T.D.; Wek, R.C. Translation regulation of the glutamyl-prolyl-tRNA synthetase gene EPRS through bypass of upstream open reading frames with noncanonical initiation codons (2016), J. Biol. Chem., 291, 10824-10835 .
[Boyarshin 2017] Boyarshin, K.S.; Priss, A.E.; Rayevskiy, A.V.; Ilchenko, M.M.; Dubey, I.Y.; Kriklivyi, I.A.; Yaremchuk, A.D.; Tukalo, M.A. A new mechanism of post-transfer editing by aminoacyl-tRNA synthetases catalysis of hydrolytic reaction by bacterial-type prolyl-tRNA synthetase (2017), J. Biomol. Struct. Dyn., 35, 669-682 .
[Jain 2014] Jain, V.; Kikuchi, H.; Oshima, Y.; Sharma, A.; Yogavel, M. Structural and functional analysis of the anti-malarial drug target prolyl-tRNA synthetase (2014), J. Struct. Funct. Genomics, 15, 181-190 .
[Lee 2016a] Lee, E.Y.; Lee, H.C.; Kim, H.K.; Jang, S.Y.; Park, S.J.; Kim, Y.H.; Kim, J.H.; Hwang, J.; Kim, J.H.; Kim, T.H.; Arif, A.; Kim, S.Y.; Choi, Y.K.; Lee, C.; Lee, C.H.; Jung, J.U.; Fox, P.L.; Kim, S.; Lee, J.S.; Kim, M.H. Infection-specific phosphorylation of glutamyl-prolyl tRNA synthetase induces antiviral immunity (2016), Nat. Immunol., 17, 1252-1262 .
[Lee 2016b] Lee, J.; Joshi, N.; Pasini, R.; Dobson, R.C.; Allison, J.; Leustek, T. Inhibition of Arabidopsis growth by the allelopathic compound azetidine-2-carboxylate is due to the low amino acid specificity of cytosolic prolyl-tRNA synthetase (2016), Plant J., 88, 236-246 .
[Ravishankar 2016] Ravishankar, S.; Ambady, A.; Swetha, R.G.; Anbarasu, A.; Ramaiah, S.; Sambandamurthy, V.K. Essentiality assessment of cysteinyl and lysyl-tRNA synthetases of Mycobacterium smegmatis (2016), PLoS ONE, 11, e0147188 .